Automatic matches of the figure's words to Homo sapiens gene names (unchecked): SMAD4, SMAD2, SMAD3, HDAC4

Caption: Schematic representation about how selected miRNAs affect the activity of TGF-β pathway in skeletal muscles during lung and pancreatic tumor growth.
Paper: Transforming Growth Factor-Beta Signaling in Cancer-Induced Cachexia: From Molecular Pathways to the Clinics. Rita Balsano, et al. Cells. 2022 Sep;11(17):2671. PMC9454487, F2
Pathway figure: Transforming Growth Factor-Beta Signaling in Cancer-Induced Cachexia: From Molecular Pathways to the Clinics
